Galactose metabolism in Rothia mucilaginosa ATCC 25296
Subsystem of iRM23NL: Genome-scale metabolic model of Rothia mucilaginosa DSM20746 (BioModels MODEL2310240001), a genome-scale metabolic model of Rothia mucilaginosa ATCC 25296. It holds 5 reactions and 4 genes.

1. Galactokinase, EC 2.7.1.6
   ATP + D-Galactose <-> ADP + Alpha-D-Galactose 1-phosphate + H+  (cytosol)

2. UDPglucose--hexose-1-phosphate uridylyltransferase, EC 2.7.7.12
   Alpha-D-Galactose 1-phosphate + UDPglucose <-> D-Glucose 1-phosphate + UDPgalactose  (cytosol)

3. UTP-glucose-1-phosphate uridylyltransferase (irreversible), EC 2.7.7.64, 2.7.7.9
   D-Glucose 1-phosphate + H+ + UTP -> Diphosphate + UDPglucose  (cytosol)
   Genes: galU

4. UDPglucose 4-epimerase, EC 5.1.3.2
   UDPglucose <-> UDPgalactose  (cytosol)
   Genes: ROTMU0001_RS01710 or galE

5. Sucrose hydrolyzing enzyme, EC 2.4.1.10, 2.4.1.4, 2.4.1.9, 3.2.1.10, 3.2.1.20, 3.2.1.26, 3.2.1.48
   H2O + Sucrose -> D-Fructose + D-Glucose  (cytosol)
   Genes: ROTMU0001_RS04905

Genes: galU, ROTMU0001_RS04905, ROTMU0001_RS01710, galE